Unfolded Protein Response (UPR) in Survival, Dormancy, Immunosuppression, Metastasis, and Treatments of Cancer Cells
PMC6566956

Automatic matches of the figure's words to Homo sapiens gene names (unchecked): ATF6, ELF2, EIF2A, ATF4
